MNXR116947: RXN-11443.c

Reaction: (Z)-1-(L-cysteinylglycin-S-yl)-N-hydroxy-omega-(methylsulfanyl)nonan-1-imine + H2O = Ser-Gly + 9-[(methylthio)nonyl]thiohydroximic acid
Mass and charge balanced.
Compounds:
- (Z)-1-(L-cysteinylglycin-S-yl)-N-hydroxy-omega-(methylsulfanyl)nonan-1-imine (MNXM10477; metacycM:CPD-12406), C15H29N3O4S2, charge 0, SMILES CSCCCCCCCC/C(=N/O)SC[C@H]([NH3+])C(=O)NCC(=O)[O-]
- H2O (WATER; mnx:WATER), H2O, charge 0, SMILES [H]O[H]
- Ser-Gly (MNXM1371767; chebi:74814), C5H10N2O4, charge 0, SMILES N[C@@H](CO)C(=O)NCC(=O)O
- 9-[(methylthio)nonyl]thiohydroximic acid (MNXM8227; chebi:133389), C10H21NOS2, charge 0, SMILES CSCCCCCCCCC(S)=NO
EC numbers: 4.4.1.M2

The same reaction in each source database:
- MetaCyc RXN-11443: (Z)-1-(L-cysteinylglycin-S-yl)-N-hydroxy-omega-(methylsulfanyl)nonan-1-imine + H2O => (Z)-omega-(methylsulfanyl)nonyl-thiohydroximate + L-seryl-glycine
- ModelSEED rxn21833 (RXN-11443.c): H2O + 9-methylthiononylhydroximoyl-cysteinylglycine = H+ + L-Serylglycine + 9-methylthiononylhydroximate
